# PYY-(3-36)
Type: peptide

Targets:
1. Y4 receptor [Npy4r] (agonist, full agonist; pKi 6.2; rat; PMID 9210181)
2. Y5 receptor [NPY5R] (agonist, full agonist; pKi 8.0; human; PMID 8824284)
3. Y5 receptor [Npy5r] (agonist, full agonist; pKi 8.4; rat; PMID 8824284)